MNXR101100: Laminarinase (extracellular)

Reaction: Laminarin (n=30 repeat units, beta -1,3 glc) + 14 H2O = 15 Laminaribiose
Not balanced or not checked.
Compounds:
- Laminarin (n=30 repeat units, beta -1,3 glc) (MNXM148323; biggM:lmn30)
- H2O (WATER; mnx:WATER), H2O, charge 0, SMILES [H]O[H]
- Laminaribiose (MNXM732732; biggM:lmn2)

The same reaction in each source database:
- BiGG LMNe (Laminarinase (extracellular)): 15 Laminaribiose = 14 H2O H2O + Laminarin (n=30 repeat units, beta -1,3 glc)
